Leucomycin A4
KEGG compound C14057

Properties:
- Formula: C41H67NO15
- Exact mass: 813.4511
- Mol weight: 813.97

Classification:
- Lipids > PK  Polyketides > PK04 Macrolides and lactone polyketides

Cross-references:
- CAS: 18361-46-1
- PubChem: 854295
- ChEBI: 34814
- KNApSAcK: C00018742
- NIKKAJI: J989J
